GNA(i) (G(?) inhibitory sub-family protein subunits)
Signalling relations curated in SPIKE. Organism: Homo sapiens.

- Family with members: GNAI1, GNAI2, GNAI3